Pathway: 3',5'-cyclic di-GMP biosynthesis
Organism: Caulobacter vibrioides (strain ATCC 19089 / CIP 103742 / CB 15) (Caulobacter crescentus)

Class: Purine metabolism

Member: Response regulator PleD, gene pleD (CC_2462), UniProt Q9A5I5, EC 2.7.7.65
  2 GTP = 3',3'-c-di-GMP + 2 diphosphate [RHEA:24898]
  Regulation: Allosterically inhibited by the product c-di-GMP.
  Location: Cytoplasm
